A KEGG ortholog group

Pathways:
* Nucleocytoplasmic transport (map03013)

Functional classification:
* KEGG Orthology (KO) > Brite Hierarchies > Protein families: genetic information processing > Messenger RNA biogenesis
* Messenger RNA biogenesis > Eukaryotic type > mRNA surveillance and transport factors > Transport factors > Nuclear pore complex

This ortholog is nucleoporin POM152.
KEGG ortholog K18725
Symbol: POM152

Genes in model organisms:
* Saccharomyces cerevisiae (budding yeast): POM152
* Schizosaccharomyces pombe (fission yeast): pom152

Cross-references:
* GO: 0017056
* TC: 1.I.1.1

References:
* Madrid AS et al. The role of the integral membrane nucleoporins Ndc1p and Pom152p in nuclear pore complex assembly and function. J Cell Biol 173:361-71 (2006) doi:10.1083/jcb.200506199
* Tcheperegine SE et al. Topology and functional domains of the yeast pore membrane protein Pom152p. J Biol Chem 274:5252-8 (1999) PMID:9988776
